GALNT8: pathway-derived functional interactions
Reactome functional interaction network. Organism: Homo sapiens.

- GALNT8 acts on [catalysis] MUC1, MUC12, MUC13, MUC15, MUC16, MUC17, MUC19, MUC2, MUC20, MUC21, MUC3A, MUC3B, MUC4, MUC5AC, MUC5B, MUC6, MUC7, MUCL1.